sodium arsenite
Bos taurus, Comparative Toxicogenomics Database, MeSH C017947

Sodium arsenite results in increased activity of protein:
- MAPK14, MAPKAPK2 (PMID 9288946)
- SHH (PMID 20179202)

Sodium arsenite results in increased expression of mRNA:
- DDIT3 (PMID 11319142)
- TXNRD1 (PMID 15521073)

Sodium arsenite results in increased expression of protein:
- HMOX1 (PMID 16243536)
- PTGS2 (PMID 12392964)

Sodium arsenite results in increased phosphorylation of protein:
- NOS3 (PMID 17619801)

Interactions in context:
- SB 203580 inhibits the reaction [sodium arsenite results in increased activity of MAPKAPK2 protein] (PMID 9288946)
- [sodium arsenite results in increased expression of PTGS2 protein] which results in increased abundance of Dinoprostone (PMID 12392964)
- SB 203580 inhibits the reaction [sodium arsenite results in increased phosphorylation of and results in increased activity of TH protein] (PMID 9288946)
- sodium arsenite results in increased phosphorylation of and results in increased activity of TH protein (PMID 9288946)
